Regulon: FabR regulon
Species: Colwellia psychrerythraea 34H
Database: RegPrecise 3
Biological process: Fatty acid biosynthesis
Effector: Unsaturated acyl-ACP; Unsaturated acyl-CoA
Regulator family: TetR
Regulator locus tag: CPS_0335
Regulog: FabR - Alteromonadales
Regulator type: Transcription factor
Regulation mode: repressor
Size: 2 genes in 2 operons
Method: comparative genomics reconstruction; positions are relative to the first gene's start codon

Regulated operons:
Operon fabA
  Site: AGTGTACAAGCGTACGCT at -65 (score 5.2)
  fabA (CPS_3274): 3-hydroxydecanoyl-[acyl-carrier-protein] dehydratase (EC 4.2.1.60)
Operon fabB
  Site: AGTGTACAAGTGTACGCT at -111 (score 5.8)
  fabB (CPS_3807): 3-oxoacyl-[acyl-carrier-protein] synthase, KASI (EC 2.3.1.41)
